EC 2.4.1.152: 4-galactosyl-N-acetylglucosaminide 3-alpha-L-fucosyltransferase (BRENDA) (part 6 of 6)

Purification:
- affinity column chromatography; Schistosoma mansoni [Mickum 2016]
- alpha-(1,3/1,4)-fucosyltransferase(1428) with a His6 tag at the C terminus is purified; Helicobacter pylori [Ma 2006]
- native enzyme by preparation of microsome and Golgi membrane fractions, ultracentrifugation, and affinity chrotography; Homo sapiens [Lin 2008]
- Ni-NTA column chromatography; Homo sapiens [Seelhorst 2013]
- partial; Homo sapiens [Jezequel-Cuer 1993]
- recombinant FucT-VII catalytic domain-protein A fusion protein from Sf21 insect cells by IgG affinity chromatography; Homo sapiens [Miyashiro 2004]
- soluble enzyme; Rattus norvegicus [Karaivanova 1996]
- using ammonium sulfate precipitation, hydrophobic chromatography in phenyl-Sepharose, ion-exchange chromatography on sulfopropyl-Sepharose, affinity chromatography on GDP-heanolamine-Sepharose, and finally high pressure liquid chromatography gel filtration; Homo sapiens [Sarnesto 1992]
- using method A: column chromatography on DEAE-Sephadex, SP-Sephadex, ASTD-Sepharose and GTP-Agarose, method B: column chromatography on DEAE-Sephacel, SP-Sephadex and Synsorb-Galbeta1-4GlcNAc; Homo sapiens [Foster 1991]

Application:
- analysis (synthesis of fluorescein-isothiocyanate-labeled and carboxyfluorescein-labeled NDP-beta-L-fucose derivatives, and application in labeling of different glycoproteins with the aid of fucosyltransferases. The fluorescein-isothiocyanate-labeled fucose is the best of these substrates, and the bacterial enzyme FucT tolerates the fluorescent substrates better than human fucosyltransferases); Homo sapiens, Helicobacter pylori [Seelhorst 2015]
- biotechnology (a baculoviral expression system of FucT-IX appears to be a promising strategy for overproduction as compared to overproduction in Escherichia coli or mammalian cells); Homo sapiens [Stacke 2010]
- drug development (FucT-VII and the E- and P-selectin pathways may prove a fruitful therapeutic target in the prevention or treatment of atherosclerosis); Mus musculus [Gitlin 2009]
- drug development (development of a high-throughput screening system for identification of FucT-VII inhibitors, which could have anti-inflammatory or anti-metastatic potential, utilizing scintillation proximity assay with fetuin-coated beads, overview); Homo sapiens [Miyashiro 2005]
- drug development (fucosyltransferase VII is a very promising drug target for treatment of inflammatory skin diseases); Homo sapiens [Ahsen 2008]
- medicine (FT-IV and FT-VII are both important contributors to selectin-dependent eosinophil recruitment to the skin and may represent therapeutic targets in which eosinophil recruitment contributes to pathophysiology); Mus musculus [Satoh 2005]
- medicine (FUT7 mRNA is highly over-expressed at the site of inflammation and in tumorigenesis); Mus musculus, Rattus norvegicus [Niittymaki 2006]
- medicine (FucT-VII is critical for the recruitment of Th1 cells in inflamed brain microcirculation); Mus musculus [Piccio 2005]
- medicine (fucosyltransferase IV overexpression promotes cell proliferation, increases the expression of proliferating cell nuclear antigen and augments Lewis Y expression to trigger neoplastic cell proliferation, fucosyltransferase IV may serve as a potential therapeutic target for the treatment of Lewis Y-positive epithelial cancers); Homo sapiens [Yang 2007]
- medicine (granzyme B-induced caspase 3-activation leads to up-regulation of FUT4 and FUT9 mRNA expression, which increases the surface expression of Lewis X and Y antigens); Homo sapiens [Azuma 2007]
- medicine (isoform FUT4 is a regulator of epithelial-mesenchymal transition in breast cancer cells and a target for cancer therapy); Homo sapiens [Yang 2013]
- synthesis (a chemoenzymatic model for the preparative-scale synthesis of a diverse array of GDP-fucose derivatives is reported); Helicobacter pylori [Wang 2009]
- synthesis (recombinant yeast cells which provide an inexpensive, self-perpetuating source of fucosyltransferase activity immobilized in the cell wall, useful for in vitro synthesis of sLex); Homo sapiens [Salo 2005]
- synthesis (stable expression of beta1,4-N-acetylgalactosaminyltransferase from Caenorhabditis elegans and human FucT9 in CHO cells, producing fucosylated poly-LacdiNAc N-glycans); Homo sapiens [Kawar 2005]
- synthesis (to overcome the poor solubility of FutA upon expression in Escherichia coli, codon optimization, and systematic truncation of the protein at the C-terminus with only one heptad repeat remaining yield 150-200 mg/l of soluble protein of FutA and result in more than an 18fold increase in the 3-fucosyllactose yield. Mutant A128N obtained by focused directed evolution mutant displays a 3.4fold higher catalytic activity than wild-type FutA. Mutant A128N/H129E/Y132I exhibits a 9.6fold improvement in specific activity when compared to wild-type. Mutants A128N/H129E/S46F and A128N/H129E/Y132I/S46F show synergistic effects, that is 14.5- and 15.5fold improvement in specific activity relative to wild-type. The mutations increase the binding affinity for lactose and kcat values for lactose and GDP-fucose. The quadruple mutant A128N/H129E/Y132I/S46F synthesizes 3-fucosyllactose with an improved yield and productivity (more than 96% yield based on 5 mM of GDP-Fuc within 1 h)); Helicobacter pylori [Choi 2016b]
- synthesis expression of bacterial alpha-1,3-fucosyltransferase in engineered Escherichia coli deficient in beta-galactosidase activity and expressing the essential enzymes for the production of guanosine 5'-diphosphate-L-fucose, for synthesis of 3-fucosyllactose. The fucT gene gives the best 3-fucosyllactose production in a simple batch fermentation process using glycerol as a carbon source and lactose as an acceptor. With concomitant blocking the colanic acid biosynthetic pathway, the recombinant strain exhibits the highest concentration (11.5 g/l), yield (0.39 mol/mol), and productivity (0.22 g/l/h) of 3-fucosyllactose in glycerol-limited fed-batch fermentation; Helicobacter pylori [Jung 2019]

Names used:
- the enzyme belongs to the alpha1,3-fucosyltransferase family; Caenorhabditis elegans [Nguyen 2007]
- 11639FucT; Helicobacter pylori [Ma 2006]
- alpha (1,3) fucosyltransferase; Danio rerio, Gallus gallus [Petit 2006]
- alpha (1,3)-fucosyltransferase; Homo sapiens [Bryan 2004]
- alpha 1,3 fucosyltransferase; Xenopus tropicalis, Ambystoma tigrinum [Petit 2006]
- alpha 1,3/4 fucosyltransferase Lewis 2; Xenopus laevis [Petit 2006]
- alpha 3-fucosyltransferase IX; Homo sapiens [Brito 2007a]
- alpha(1,3)-fucosyltransferase VII; Homo sapiens [Ahsen 2008]
- alpha(1,3)fucosyltransferase IV; Homo sapiens, Mus musculus [Satoh 2005]
- alpha(1,3)fucosyltransferase VII; Homo sapiens, Mus musculus [Satoh 2005]
- alpha-(1,3)-fucosyltransferase; Takifugu rubripes [Petit 2006]
- alpha-(1,3)-fucosyltransferase 11; Homo sapiens [Petit 2006]
- alpha-(1,3)-fucosyltransferase IXa; Tetraodon nigroviridis [Rouwendal 2009]
- alpha-(1,3/1,4)-fucosyltransferase; Helicobacter pylori [Ma 2006]
- alpha-(1,3/1,4)-FucT; Helicobacter pylori [Ma 2006]
- alpha-1,3 FucT-VII; Homo sapiens [Li 2010]
- alpha-1,3-fucosyltransferase; Danio rerio [Petit 2006]
- alpha-1,3-fucosyltransferase 3; Bacteroides fragilis [Lee 2013]
- alpha-1,3-fucosyltransferase 9D; Danio rerio [Petit 2006]
- alpha-1,3-fucosyltransferase VI; Homo sapiens [Galan 2004, Maeda 2008]
- alpha-1,3-FucT3; Bacteroides fragilis [Lee 2013]
- alpha-13-fucosyltransferase VII; Homo sapiens [Salo 2005]
- alpha1,3 fucosyltransferase; Homo sapiens, Helicobacter pylori [Stacke 2010, Wang 2009, Ponnampalam 2008]
- alpha1,3 fucosyltransferase VII; Homo sapiens [Li 2010]
- alpha1,3 FucT-VII; Homo sapiens [Wang 2007]
- alpha1,3-fucosyltransferase; Helicobacter pylori, Mus musculus [Choi 2016a, Kumar 2013, Ebel 2014]
- alpha1,3-fucosyltransferase 4; Homo sapiens [Azuma 2007]
- alpha1,3-fucosyltransferase 9; Homo sapiens [Azuma 2007]
- alpha1,3-fucosyltransferase C; Apis mellifera [Rendic 2007a]
- alpha1,3-fucosyltransferase IX; Homo sapiens [Kawar 2005, Seelhorst 2013]
- alpha1,3-fucosyltransferase V; Homo sapiens [Münster 2006]
- alpha1,3-fucosyltransferase VI; Homo sapiens [Wang 2008]
- alpha1,3-fucosyltransferase-F; Schistosoma mansoni [Mickum 2016]
- alpha1,3-FucT; Helicobacter pylori [Choi 2016a]
- alpha1,3-FucTIX; Homo sapiens [Seelhorst 2013]
- alpha1,3/4-fucosyltransferase; Homo sapiens [Groux-Degroote 2008]
- alpha1,3/4-fucosyltransferase VI; Homo sapiens [Guo 2012]
- alpha1,3fucosyltransferase-VII; Homo sapiens [Wang 2007]
- alpha1-3 fucosyltransferase-VII; Homo sapiens [Miyashiro 2005]
- alpha1-3 FucT; Homo sapiens [Miyashiro 2004]
- alpha3-fucosyltransferase; Takifugu rubripes [Petit 2006]
- alpha3-fucosyltransferase IX; Homo sapiens [Brito 2008]
- alpha3-fucosyltransferase VII; Bos taurus [Laporte 2012]
- alpha3/4FucT; Homo sapiens [Lin 2008]
- CEFT-3; Caenorhabditis elegans [Nguyen 2007]
- CEFT-4; Caenorhabditis elegans [Nguyen 2007]
- FT-IV; Homo sapiens, Mus musculus [Satoh 2005]
- FT-VII; Homo sapiens, Mus musculus [Satoh 2005]
- Fuc-TXI; Takifugu rubripes, Homo sapiens [Petit 2006]
- fucosyltransferase; Homo sapiens [Norden 2009]
- fucosyltransferase 11; Takifugu rubripes, Homo sapiens [Petit 2006, Groux-Degroote 2008]
- fucosyltransferase 4; Homo sapiens [Ponnampalam 2008]
- fucosyltransferase 7; Danio rerio [Petit 2006]
- fucosyltransferase IV; Homo sapiens [Yang 2007, Yang 2013]
- fucosyltransferase IX; Homo sapiens [Brito 2007b]
- fucosyltransferase V; Homo sapiens [Münster 2006]
- fucosyltransferase VI; Homo sapiens [Wang 2008]
- fucosyltransferase VII; Mus musculus, Rattus norvegicus [Niittymaki 2006, Gitlin 2009]
- fucosyltransferase-7; Mus musculus [Laeubli 2006]
- fucosyltransferase-VII; Mus musculus [Hiraoka 2007, Piccio 2005]
- fucosyltransferaseIX; Homo sapiens [Stacke 2010]
- FucT; Homo sapiens, Helicobacter pylori, Lotus japonicus [Bryan 2004, Jung 2019, Seelhorst 2015, Pedersen 2017]
- FucT 9; Homo sapiens [Kawar 2005]
- FucT IX; Homo sapiens [Seelhorst 2013]
- FucT V; Homo sapiens [Münster 2006]
- FucT-IX; Homo sapiens [Stacke 2010]
- FucT-VI; Homo sapiens [Miyashiro 2004]
- FucT-VII; Homo sapiens, Mus musculus, Bos taurus [Miyashiro 2005, Miyashiro 2004, Hiraoka 2007, Piccio 2005, Gitlin 2009, Laporte 2012, Li 2010]
- FucT-XI; Takifugu rubripes, Homo sapiens [Petit 2006]
- FucT7; Mus musculus [Laeubli 2006]
- FucT9; Homo sapiens [Kawar 2005]
- FucTC; Apis mellifera [Rendic 2007b]
- FucTe; Homo sapiens [Salo 2005]
- FucTVII; Homo sapiens [Ahsen 2008]
- FUT VI; Homo sapiens [Wang 2008]
- FuT-F; Schistosoma mansoni [Mickum 2016]
- FUT-VI; Homo sapiens [Maeda 2008]
- FUT10 (isoform); Mus musculus [Kumar 2013]
- FUT11; Homo sapiens [Groux-Degroote 2008]
- FUT3; Homo sapiens [Norden 2009]
- FUT4; Homo sapiens [Azuma 2007, Ponnampalam 2008, Yang 2013]
- FUT5; Homo sapiens [Norden 2009]
- FUT6; Homo sapiens [Norden 2009, Guo 2012]
- FUT7; Mus musculus, Rattus norvegicus, Bos taurus, Homo sapiens [Niittymaki 2006, Laporte 2012, Seelhorst 2015, Zhang 2018]
- FUT7 (isoform); Mus musculus [Ebel 2014]
- Fut9; Homo sapiens [Azuma 2007, Brito 2007a, Brito 2007b, Brito 2008, Seelhorst 2015]
- FUT9a; Tetraodon nigroviridis [Rouwendal 2009]
- FutA; Helicobacter pylori [Choi 2016a, Choi 2016b]
- galactoside 3-L-fucosyltransferase 11; Takifugu rubripes, Homo sapiens [Petit 2006]
- HP_0379; Helicobacter pylori [Choi 2016b]
- Lewis type alpha1,3-FucT; Apis mellifera [Rendic 2007a]
- LEwis-type alpha1,3-fucosyltransferase; Apis mellifera [Rendic 2007b]
- Lj4g3v0598850; Lotus japonicus [Pedersen 2017]
- rat fucosyltransferase VII; Rattus norvegicus [Niittymaki 2005]
- rFuc-TVII; Rattus norvegicus [Niittymaki 2005]
- rFUT7; Rattus norvegicus [Niittymaki 2005]
- sFUT9 (truncated form); Homo sapiens [Brito 2007a]
- UA948FucT; Helicobacter pylori [Ma 2006]
- zebrafisha1-3fucosyltrasferase 1; Danio rerio [Moriguchi 2007]
- zFT1; Danio rerio [Moriguchi 2007]

References:
[Foster 1991] Foster, C.S.; Gillies, D.R.B.; Glick, M.C. Purification and characterization of GDP-L-Fuc-N-acetyl-beta-D-glucosaminide alpha1,3 fucosyltransferase from human neuroblastoma cells. Unusual substrate specificities of the tumor enzyme (1991), J. Biol. Chem., 266, 3526-3531.
[Sarnesto 1992] Sarnesto, A.; Kohlin, T.; Hindsgaul, O.; Vogele, K.; Blaszczyk-Thurin, M.; Thurin, J. Purification of the beta-N-acetylglucosaminide alpha 1,3-fucosyltransferase from human serum (1992), J. Biol. Chem., 267, 2745-2752.
[Karaivanova 1996] Karaivanova, V.; Mookerjea, S.; Hunt, D.; Nagpurkar, A. Characterization and purification of fucosyltransferases from the cytosol of rat colon (1996), Int. J. Biochem. Cell Biol., 28, 165-174.
[Jezequel-Cuer 1993] Jezequel-Cuer, M.; N'Guyen-Cong, H.; Biou, D.; Durand, G. Oligosaccharide specificity of normal human hepatocyte alpha1-3 fucosyltransferase (1993), Biochim. Biophys. Acta, 1157, 252-258.
[Galan 2004] Galan, M.C.; Dodson, C.S.; Venot, A.P.; Boons, G.J. Glycosyltransferase activity can be selectively modulated by chemical modifications of acceptor substrates (2004), Bioorg. Med. Chem. Lett., 14, 2205-2208.
[Bryan 2004] Bryan, M.C.; Lee, L.V.; Wong, C.H. High-throughput identification of fucosyltransferase inhibitors using carbohydrate microarrays (2004), Bioorg. Med. Chem. Lett., 14, 3185-3188.
[Kawar 2005] Kawar, Z.S.; Haslam, S.M.; Morris, H.R.; Dell, A.; Cummings, R.D. Novel poly-GalNAcbeta1-4GlcNAc (LacdiNAc) and fucosylated poly-LacdiNAc N-glycans from mammalian cells expressing beta1,4-N-acetylgalactosaminyltransferase and alpha1,3-fucosyltransferase (2005), J. Biol. Chem., 280, 12810-12819.
[Miyashiro 2005] Miyashiro, M.; Furuya, S.; Sugita, T. A high-throughput screening system for alpha1-3 fucosyltransferase-VII inhibitor utilizing scintillation proximity assay (2005), Anal. Biochem., 338, 168-170.
[Niittymaki 2005] Niittymaki, J.; Mattila, P.; Renkonen, R. Cloning and expression of rat fucosyltransferase VII at sites of inflammation (2005), Apmis, 113, 613-620.
[Miyashiro 2004] Miyashiro, M.; Furuya, S.; Sugita, T. Development of a sensitive separation and quantification method for sialyl Lewis X and Lewis X involving anion-exchange chromatography: biochemical characterization of alpha1-3 fucosyltransferase-VII (2004), J. Biochem., 136, 723-731.
[Niittymaki 2006] Niittymaki, J.; Mattila, P.; Renkonen, R. Differential gene expression of GDP-L-fucose-synthesizing enzymes, GDP-fucose transporter and fucosyltransferase VII (2006), APMIS, 114, 539-548.
[Satoh 2005] Satoh, T.; Kanai, Y.; Wu, M.; Yokozeki, H.; Kannagi, R.; Lowe, J.B.; Nishioka, K. Synthesis of alpha(1,3) fucosyltransferases IV- and VII-dependent eosinophil selectin ligand and recruitment to the skin (2005), Am. J. Pathol., 167, 787-796.
[Rendic 2007a] Rendic, D.; Klaudiny, J.; Stemmer, U.; Schmidt, J.; Paschinger, K.; Wilson, I.B. Towards abolition of immunogenic structures in insect cells: characterization of a honey-bee (Apis mellifera) multi-gene family reveals both an allergy-related core alpha1,3-fucosyltransferase and the first insect Lewis-histo-blood-group-related antigen-s [erratum: Biochem. J., 402; 603 (2007)] (2007), Biochem. J., 402, 105-115.
[Rendic 2007b] Rendic, D.; Klaudiny, J.; Stemmer, U.; Schmidt, J.; Paschinger, K.; Wilson, I.B. Towards abolition of immunogenic structures in insect cells: characterization of a honey-bee (Apis mellifera) multi-gene family reveals both an allergy-related core alpha1,3-fucosyltransferase and the first insect Lewis-histo-blood-group-related antigen-synthesizing enzyme (2007), Biochem. J., 402, 603.
[Azuma 2007] Azuma, Y.; Kurusu, Y.; Sato, H.; Higai, K.; Matsumoto, K. Increased expression of Lewis X and Y antigens on the cell surface and FUT 4 mRNA during granzyme B-induced Jurkat cell apoptosis (2007), Biol. Pharm. Bull., 30, 655-660.
[Laeubli 2006] Laeubli, H.; Stevenson, J.L.; Varki, A.; Varki, N.M.; Borsig, L. L-selectin facilitation of metastasis involves temporal induction of Fut7-dependent ligands at sites of tumor cell arrest (2006), Cancer Res., 66, 1536-1542.
[Salo 2005] Salo, H.; Sievi, E.; Suntio, T.; Mecklin, M.; Mattila, P.; Renkonen, R.; Makarow, M. Co-expression of two mammalian glycosyltransferases in the yeast cell wall allows synthesis of sLex (2005), FEMS Yeast Res., 5, 341-350.
[Hiraoka 2007] Hiraoka, N.; Petryniak, B.; Kawashima, H.; Mitoma, J.; Akama, T.O.; Fukuda, M.N.; Lowe, J.B.; Fukuda, M. Significant decrease in alpha1,3-linked fucose in association with increase in 6-sulfated N-acetylglucosamine in peripheral lymph node addressin of FucT-VII-deficient mice exhibiting diminished lymphocyte homing (2007), Glycobiology, 17, 277-293.
[Piccio 2005] Piccio, L.; Rossi, B.; Colantonio, L.; Grenningloh, R.; Gho, A.; Ottoboni, L.; Homeister, J.W.; Scarpini, E.; Martinello, M.; Laudanna, C.; DAmbrosio, D.; Lowe, J.B.; Constantin, G. Efficient recruitment of lymphocytes in inflamed brain venules requires expression of cutaneous lymphocyte antigen and fucosyltransferase-VII (2005), J. Immunol., 174, 5805-5813.
[Ma 2006] Ma, B.; Audette, G.F.; Lin, S.; Palcic, M.M.; Hazes, B.; Taylor, D.E. Purification, kinetic characterization, and mapping of the minimal catalytic domain and the key polar goups of Helicobacter pylori alpha-(1,3/1,4)-fucosyltransferases (2006), J. Biol. Chem., 281, 6385-6394.
[Münster 2006] Münster, J.; Ziegelmüller, P.; Spillner, E.; Bredehorst, R. High level expression of monomeric and dimeric human alpha1,3-fucosyltransferase V (2006), J. Biotechnol., 121, 448-457.
[Petit 2006] Petit, D.; Maftah, A.; Julien, R.; Petit, J.M. En bloc duplications, mutation rates, and densities of amino acid changes clarify the evolution of vertebrate alpha-1,3/4-fucosyltransferases (2006), J. Mol. Evol., 63, 353-364.
[Brito 2007a] Brito, C.; Gouveia, R.; Costa, J. Stable expression of an active soluble recombinant form of human fucosyltransferase IX in Spodoptera frugiperda Sf9 cells (2007), Biotechnol. Lett., 29, 1623-1630.
[Nguyen 2007] Nguyen, K.; van Die, I.; Grundahl, K.M.; Kawar, Z.S.; Cummings, R.D. Molecular cloning and characterization of the Caenorhabditis elegans alpha1,3-fucosyltransferase family (2007), Glycobiology, 17, 586-599.
[Yang 2007] Yang, X.; Zhang, Z.; Jia, S.; Liu, Y.; Wang, X.; Yan, Q. Overexpression of fucosyltransferase IV in A431 cell line increases cell proliferation (2007), Int. J. Biochem. Cell Biol., 39, 1722-1730.
[Moriguchi 2007] Moriguchi, K.; Takemoto, T.; Aoki, T.; Nakakita, S.; Natsuka, S.; Hase, S. Free oligosaccharides with Lewis x structure expressed in the segmentation period of zebrafish embryo (2007), J. Biochem., 142, 213-227.
[Brito 2007b] Brito, C.; Escrevente, C.; Reis, C.A.; Lee, V.M.; Trojanowski, J.Q.; Costa, J. Increased levels of fucosyltransferase IX and carbohydrate Lewis(x) adhesion determinant in human NT2N neurons (2007), J. Neurosci. Res., 85, 1260-1270.
[Ahsen 2008] Ahsen, O.; Voigtmann, U.; Klotz, M.; Nifantiev, N.; Schottelius, A.; Ernst, A.; Mueller-Tiemann, B.; Parczyk, K. A miniaturized high-throughput screening assay for fucosyltransferase VII (2008), Anal. Biochem., 372, 96-105.
[Groux-Degroote 2008] Groux-Degroote, S.; Krzewinski-Recchi, M.A.; Cazet, A.; Vincent, A.; Lehoux, S.; Lafitte, J.J.; Van Seuningen, I.; Delannoy, P. IL-6 and IL-8 increase the expression of glycosyltransferases and sulfotransferases involved in the biosynthesis of sialylated and/or sulfated Lewisx epitopes in the human bronchial mucosa (2008), Biochem. J., 410, 213-223.
[Brito 2008] Brito, C.; Kandzia, S.; Graca, T.; Conradt, H.S.; Costa, J. Human fucosyltransferase IX: specificity towards N-linked glycoproteins and relevance of the cytoplasmic domain in intra-Golgi localization (2008), Biochimie, 90, 1279-1290.
[Maeda 2008] Maeda, T.; Nishimura, S. FRET-based direct and continuous monitoring of human fucosyltransferases activity: an efficient synthesis of versatile GDP-L-fucose derivatives from abundant D-galactose (2008), Chemistry, 14, 478-487.
[Wang 2007] Wang, H.; Wang, Q.Y.; Zhang, Y.; Shen, Z.H.; Chen, H.L. Alpha1,3 Fucosyltransferase-VII modifies the susceptibility of apoptosis induced by ultraviolet and retinoic acid in human hepatocarcinoma cells (2007), Glycoconj. J., 24, 207-220.
[Lin 2008] Lin, C.H.; Lin, C.W.; Khoo, K.H. Proteomic identification of specific glycosyltransferases functionally implicated for the biosynthesis of a targeted glyco-epitope (2008), Proteomics, 8, 475-483.
[Gitlin 2009] Gitlin, J.M.; Homeister, J.W.; Bulgrien, J.; Counselman, J.; Curtiss, L.K.; Lowe, J.B.; Boisvert, W.A. Disruption of tissue-specific fucosyltransferase VII, an enzyme necessary for selectin ligand synthesis, suppresses atherosclerosis in mice (2009), Am. J. Pathol., 174, 343-350.
[Rouwendal 2009] Rouwendal, G.J.; Florack, D.E.; Hesselink, T.; Cordewener, J.H.; Helsper, J.P.; Bosch, D. Synthesis of Lewis X epitopes on plant N-glycans (2009), Carbohydr. Res., 344, 1487-1493.
[Stacke 2010] Stacke, C.; Ziegelmueller, P.; Hahn, U. Comparison of expression systems for human fucosyltransferase IX (2010), Eur. J. Cell Biol., 89, 35-38.
[Norden 2009] Norden, R.; Nystroem, K.; Olofsson, S. Activation of host antiviral RNA-sensing factors necessary for herpes simplex virus type 1-activated transcription of host cell fucosyltransferase genes FUT3, FUT5, and FUT6 and subsequent expression of sLe(x) in virus-infected cells (2009), Glycobiology, 19, 776-788.
[Wang 2008] Wang, Q.Y.; Zhang, Y.; Shen, Z.H.; Chen, H.L. alpha1,3 fucosyltransferase-VII up-regulates the mRNA of alpha5 integrin and its biological function (2008), J. Cell. Biochem., 104, 2078-2090.
[Wang 2009] Wang, W.; Hu, T.; Frantom, P.A.; Zheng, T.; Gerwe, B.; Del Amo, D.S.; Garret, S.; Seidel, R.D.; Wu, P. Chemoenzymatic synthesis of GDP-L-fucose and the Lewis X glycan derivatives (2009), Proc. Natl. Acad. Sci. USA, 106, 16096-16101.
[Ponnampalam 2008] Ponnampalam, A.P.; Rogers, P.A. Expression and regulation of fucosyltransferase 4 in human endometrium (2008), Reproduction, 136, 117-123.
[Guo 2012] Guo, Q.; Guo, B.; Wang, Y.; Wu, J.; Jiang, W.; Zhao, S.; Qiao, S.; Wu, Y. Functional analysis of alpha1,3/4-fucosyltransferase VI in human hepatocellular carcinoma cells (2012), Biochem. Biophys. Res. Commun., 417, 311-317.
[Laporte 2012] Laporte, B.; Petit, D.; Rocha, D.; Boussaha, M.; Grohs, C.; Maftah, A.; Petit, J. Characterization of bovine FUT7 furthers understanding of FUT7 evolution in mammals (2012), BMC Genet., 13, 74.
[Seelhorst 2013] Seelhorst, K.; Stacke, C.; Ziegelmueller, P.; Hahn, U. N-Glycosylations of human alpha1,3-fucosyltransferase IX are required for full enzyme activity (2013), Glycobiology, 23, 559-567.
[Li 2010] Li, W.; Zhang, W.; Luo, J.; Cao, A.; Zhang, Y.; Huang, D.; Sheng, W.; Cai, S.; Li, J. Alpha1,3 Fucosyltransferase VII plays a role in colorectal carcinoma metastases by promoting the carbohydration of glycoprotein CD24 (2010), Oncol. Rep., 23, 1609-1617.
[Choi 2016a] Choi, Y.H.; Kim, J.H.; Park, B.S.; Kim, B.G. Solubilization and iterative saturation mutagenesis of alpha1,3-fucosyltransferase from Helicobacter pylori to enhance its catalytic efficiency (2016), Biotechnol. Bioeng., 113, 1666-1675.
[Lee 2013] Lee, J.; Pandey, R.; Kim, D.; Sohng, J. Cloning and functional characterization of an alpha-1,3-fucosyltransferase from Bacteroides fragilis (2013), Biotechnol. Bioprocess Eng., 18, 843-849.
[Yang 2013] Yang, X.; Liu, S.; Yan, Q. Role of fucosyltransferase IV in epithelial-mesenchymal transition in breast cancer cells (2013), Cell Death Dis., 4, e735.
[Mickum 2016] Mickum, M.L.; Rojsajjakul, T.; Yu, Y.; Cummings, R.D. Schistosoma mansoni alpha1,3-fucosyltransferase-F generates the Lewis X antigen (2016), Glycobiology, 26, 270-285.
[Kumar 2013] Kumar, A.; Torii, T.; Ishino, Y.; Muraoka, D.; Yoshimura, T.; Togayachi, A.; Narimatsu, H.; Ikenaka, K.; Hitoshi, S. The Lewis X-related alpha1,3-fucosyltransferase, Fut10, is required for the maintenance of stem cell populations (2013), J. Biol. Chem., 288, 28859-28868.
[Ebel 2014] Ebel, M.E.; Kansas, G.S. Defining the functional boundaries of the murine alpha1,3-fucosyltransferase Fut7 reveals a remarkably compact locus (2014), J. Biol. Chem., 289, 6341-6349.
[Choi 2016b] Choi, Y.H.; Kim, J.H.; Park, B.S.; Kim, B.G. Solubilization and Iterative Saturation Mutagenesis of alpha1,3-fucosyltransferase from Helicobacter pylori to enhance its catalytic efficiency (2016), Biotechnol. Bioeng., 113, 1666-1675 .
[Jung 2019] Jung, S.; Park, Y.; Seo, J. Production of 3-fucosyllactose in engineered Escherichia coli with alpha-1,3-fucosyltransferase from Helicobacter pylori (2019), Biotechnol. J., 14, 1800498 .
[Seelhorst 2015] Seelhorst, K.; Pahnke, K.; Meier, C.; Hahn, U. Tagging glycoproteins with fluorescently labeled GDP-fucoses by Using alpha1,3-fucosyltransferases (2015), ChemBioChem, 16, 1919-1924 .
[Zhang 2018] Zhang, J.; Ju, N.; Yang, X; Chen, L.; Yu, C. The alpha1,3-fucosyltransferase FUT7 regulates IL-1beta-induced monocyte-endothelial adhesion via fucosylation of endomucin (2018), Life Sci., 192, 231-237 .
[Pedersen 2017] Pedersen, C.T.; Loke, I.; Lorentzen, A.; Wolf, S.; Kamble, M.; Kristensen, S.K.; Munch, D.; Radutoiu, S.; Spillner, E.; Roepstorff, P.; Thaysen-Andersen, M.; Stougaard, J.; Dam, S. N-glycan maturation mutants in Lotus japonicus for basic and applied glycoprotein research (2017), Plant J., 91, 394-407 .